Lysine Biosynthesis (SMP0000794, PW000771)

Organism: Escherichia coli
Category: Metabolite Pathway / Metabolic

Summary:
Lysine is biosynthesized from L-aspartic acid. L-Aspartic acid can be incorporated into the cell through various methods: C4 dicarboxylate/orotate:H+ symporter, glutamate/aspartate:H+ symporter GltP, dicarboxylate transporter, C4 dicarboxylate/C4 monocarboxylate transporter DauA, and glutamate/aspartate ABC transporter. L-Aspartic acid is phosphorylated by an ATP-driven aspartate kinase resulting in ADP and L-aspartyl-4-phosphate. L-Aspartyl-4-phosphate is then dehydrogenated through an NADPH-driven aspartate semialdehyde dehydrogenase resulting in a release of phosphate, NADP, and L-aspartic 4-semialdehyde (involved in methionine biosynthesis). L-Aspartic 4-semialdehyde interacts with a pyruvic acid through a 4-hydroxy-tetrahydrodipicolinate synthase resulting in a release of hydrogen ion, water, and (2S,4S)-4-hydroxy-2,3,4,5-tetrahydrodipicolinate. The latter compound is then reduced by an NADPH-driven 4-hydroxy-tetrahydrodipicolinate reductase resulting in a release of water, NADP, and (S)-2,3,4,5-tetrahydrodipicolinate, This compound interacts with succinyl-CoA and water through a tetrahydrodipicolinate succinylase resulting in a release of coenzyme A and N-succinyl-2-amino-6-ketopimelate. This compound interacts with L-glutamic acid through an N-succinyldiaminopimelate aminotransferase resulting in oxoglutaric acid and N-succinyl-L,L-2,6-diaminopimelate. The latter compound is then desuccinylated by reacting with water through an N-succinyl-L-diaminopimelate desuccinylase resulting in a succinic acid and L,L-diaminopimelate. This compound is then isomerized through a diaminopimelate epimerase resulting in a meso-diaminopimelate (involved in peptidoglycan biosynthesis I). This compound is then decarboxylated by a diaminopimelate decarboxylase resulting in a release of carbon dioxide and L-lysine. L-Lysine is then incorporated into the lysine degradation pathway. Lysine also regulates its own biosynthesis by repressing dihydrodipicolinate synthase and also by repressing lysine-sensitive aspartokinase 3. Diaminopielate is a precursor for lysine as well as other cell wall components. Synthesis of lysine starts by converting L-aspartic acid (L-aspartate) to L-Aspartyl-4-phosphate by aspartate kinase. L-Aspartyl-4-phosphate transforms to form L-aspartic 4-semialdehyde (L-aspartate semialdehyde) by aspartate semialdehyde dehydrogenase with NADPH. L-aspartic 4-semialdehyde can start the metabolic pathway of synthesis of methionine as well as synthesis of threonine. Aspartate kinase can be regulated by its end product: L-Lysine.

Proteins:
2,3,4,5-tetrahydropyridine-2,6-dicarboxylate N-succinyltransferase (dapD, P0A9D8); Aerobic C4-dicarboxylate transport protein (dctA, P0A830); Proton glutamate symport protein (gltP, P21345); Succinyl-diaminopimelate desuccinylase (dapE, P0AED7); Dihydrodipicolinate synthase (dapA, P0A6L2); Acetylornithine/succinyldiaminopimelate aminotransferase (argD, P18335); Aspartate-semialdehyde dehydrogenase (asd, P0A9Q9); Glutamate/aspartate transport ATP-binding protein gltL (gltL, P0AAG3); Glutamate/aspartate periplasmic-binding protein (gltI, P37902); Anaerobic C4-dicarboxylate transporter dcuA (dcuA, P0ABN5); Glutamate/aspartate transport system permease protein gltK (gltK, P0AER5); Glutamate/aspartate transport system permease protein gltJ (gltJ, P0AER3); Putative sulfate transporter ychM (dauA, P0AFR2); Diaminopimelate decarboxylase (lysA, P00861); Lysine-sensitive aspartokinase 3 (lysC, P08660); Dihydrodipicolinate reductase (dapB, P04036); Diaminopimelate epimerase (dapF, P0A6K1); Anaerobic C4-dicarboxylate transporter dcuC (dcuC, P0ABP4); Anaerobic C4-dicarboxylate transporter dcuB (dcuB, P0ABP1)

Metabolites:
(2S,4S)-4-hydroxy-2,3,4,5-tetrahydrodipicolinate; (S)-2,3,4,5-tetrahydrodipicolinate; Adenosine diphosphate; Adenosine triphosphate; Carbon dioxide; Coenzyme A; Hydrogen Ion; L,L-diaminopimelate; L-Aspartic acid; L-Aspartyl-4-phosphate; L-Glutamic acid; L-Lysine; L-aspartic 4-semialdehyde; N-Succinyl-2-amino-6-ketopimelate; N-Succinyl-L,L-2,6-diaminopimelate; NADP; NADPH; Oxoglutaric acid; Phosphate; Pyruvic acid; Succinic acid; Succinyl-CoA; Water; meso-diaminopimelate

Steps:
1. L-Aspartic acid [Periplasmic Space] + Adenosine triphosphate [Cytosol] + Water [Cytosol] => Adenosine diphosphate [Cytosol] + Phosphate [Cytosol] + Hydrogen Ion [Cytosol] + L-Aspartic acid [Cytosol]; enzyme: glutamate / aspartate ABC transporter (gltK, gltL, gltI, gltJ) in Inner Membrane
2. Transport: L-Aspartic acid [Periplasmic Space] + 2 Hydrogen Ion [Periplasmic Space] => L-Aspartic acid [Cytosol] + 2 Hydrogen Ion [Cytosol]; transporter: Proton glutamate symport protein (gltP)
3. Transport: L-Aspartic acid [Periplasmic Space] + Hydrogen Ion [Periplasmic Space] => L-Aspartic acid [Cytosol] + Hydrogen Ion [Cytosol]; transporter: Aerobic C4-dicarboxylate transport protein (dctA)
4. Transport: L-Aspartic acid [Periplasmic Space] => L-Aspartic acid [Cytosol]; transporter: Putative sulfate transporter ychM (dauA)
5. L-Aspartic acid + Adenosine triphosphate => Adenosine diphosphate + L-Aspartyl-4-phosphate; enzyme: Aspartate kinase (lysC); EC 2.7.2.4; in Cytosol
6. Hydrogen Ion + L-Aspartyl-4-phosphate + NADPH => Phosphate + L-aspartic 4-semialdehyde + NADP; enzyme: aspartate semialdehyde dehydrogenase (asd); EC 1.2.1.11; in Cytosol
7. Pyruvic acid + L-aspartic 4-semialdehyde => (2S,4S)-4-hydroxy-2,3,4,5-tetrahydrodipicolinate + Hydrogen Ion + Water; enzyme: 4-hydroxy-tetrahydrodipicolinate synthase (dapA); EC 4.3.3.7; in Cytosol
8. (2S,4S)-4-hydroxy-2,3,4,5-tetrahydrodipicolinate + Hydrogen Ion + NADPH => (S)-2,3,4,5-tetrahydrodipicolinate + NADP + Water; enzyme: 4-hydroxy-tetrahydrodipicolinate reductase (dapB); EC 1.17.1.8; in Cytosol
9. (S)-2,3,4,5-tetrahydrodipicolinate + Succinyl-CoA + Water => Coenzyme A + N-Succinyl-2-amino-6-ketopimelate; enzyme: tetrahydrodipicolinate succinylase (dapD); EC 2.3.1.117; in Cytosol
10. N-Succinyl-2-amino-6-ketopimelate + L-Glutamic acid => Oxoglutaric acid + N-Succinyl-L,L-2,6-diaminopimelate; enzyme: N-succinyldiaminopimelate aminotransferase (argD); in Cytosol
11. N-Succinyl-L,L-2,6-diaminopimelate + Water => L,L-diaminopimelate + Succinic acid; enzyme: N-succinyl-L-diaminopimelate desuccinylase (dapE); EC 3.5.1.18; in Cytosol
12. Transport: L-Aspartic acid [Periplasmic Space] + Succinic acid [Cytosol] => L-Aspartic acid [Cytosol] + Succinic acid [Periplasmic Space]; transporter: dicarboxylate transporter (dcuC, dcuB, dcuA)
13. L,L-diaminopimelate => meso-diaminopimelate; enzyme: diaminopimelate epimerase (dapF); EC 5.1.1.7; in Cytosol
14. meso-diaminopimelate + Hydrogen Ion => Carbon dioxide + L-Lysine; enzyme: diaminopimelate decarboxylase (lysA); EC 4.1.1.20

Regulation:
L-Lysine inhibits (-) Aspartate kinase (lysC)
L-Lysine inhibits (-) 4-hydroxy-tetrahydrodipicolinate synthase (dapA)

Linked pathways:
Methionine Biosynthesis (SMP0000834) via L-aspartic 4-semialdehyde; Peptidoglycan Biosynthesis I (SMP0000924) via meso-diaminopimelate; Lysine Degradation I (SMP0000795) via L-Lysine

References:
PMID 15158272, PMID 14726201, PMID 2241177, PMID 13412646, PMID 3056252, PMID 28752, PMID 4598010, PMID 3700390, PMID 6102909, PMID 6102911, PMID 112925, PMID 8993314, PMID 7832769, PMID 22552955, PMID 22386717, PMID 18502871